trans-dec-2-enoyl-CoA(4-) (Homo sapiens): relations recorded in HumanCyc
These relations were computed from reaction records, so a cited paper may support only one of the underlying steps.

trans-dec-2-enoyl-CoA(4-) is used to produce (2E,4Z)-deca-2,4-dienoyl-CoA(4-).